Relations of Homo sapiens DTD1 in PhosphoSitePlus, through Pathway Commons

DTD1 has its phosphorylation controlled by CDC7 [PMID 17287340, 18088087, 18491316, 18669648, 19413330, 19415658 and 36 more]; CSNK2A1 [PMID 17287340, 18088087, 18491316, 18669648, 19413330, 19415658 and 36 more].